Reaction: NADH (MNXM10) + H(+) (MNXM1) + 8-Dehydrocholesterol (MNXM39317) + O2 (MNXM735438) = 27alpha-hydroxy-8-dehydrocholesterol (MNXM729367) + NAD(+) (MNXM8) + H2O (WATER)
Mass and charge balanced.

The same reaction in each source database:
- BiGG: H2O H2O + Nicotinamide adenine dinucleotide + 27alpha-hydroxy-8-dehydrocholesterol = H+ + Nicotinamide adenine dinucleotide - reduced + O2 O2 + 8-dehydrocholesterol; 3beta-Cholesta-5,8-dien-3-ol

Names: RE2221

Source identifiers: BiGG RE2221C, BiGG RE2221M
MetaNetX MNXR103636
